Actinamine
KEGG compound C17575
Also called: Spectinamine

Properties
  Formula: C8H18N2O4
  Exact mass: 206.1267
  Mol weight: 206.2395

Cross-references
  PubChem: 96023920
  ChEBI: 81195
  NIKKAJI: J15.233A
